OptFlux repository model iYali4: N-Glycan biosynthesis
Organism: Yarrowia lipolytica CLIB122
5 reactions and 10 genes.

- beta-D-mannosyldiacetylchitobiosyldiphosphodolichol_C37H66N2O22P2 + GDP-alpha-D-mannose_C16H23N5O16P2 → alpha-D-mannosyl-beta-D-mannosyldiacetylchitobiosyldiphosphodolichol_C38H68N2O27P2(C5H8)n + GDP_C10H15N5O11P2 + H+_p+1 in the Golgi. alpha 1,2-mannosyltransferase (EC 2.4.1.132), encoded by YALI0A06589g or YALI0B01672g or YALI0E01892g or YALI0F25817g.
- GDP-alpha-D-mannose_C16H23N5O16P2 + N,N'-diacetylchitobiosyldiphosphodolichol → GDP_C10H15N5O11P2 + beta-D-mannosyldiacetylchitobiosyldiphosphodolichol_C37H66N2O22P2 in the cytoplasm. beta-1,4 mannosyltransferase (EC 2.4.1.142), encoded by YALI0E34133g.
- CTP_C9H16N3O14P3 + dolichol_C15H28O → H+_p+1 + CDP_C9H15N3O11P2 + dolichyl phosphate_C20H37O4P(C5H8)n in the cytoplasm. dolichol kinase (EC 2.7.1.108), encoded by YALI0E18942g.
- GDP-alpha-D-mannose_C16H23N5O16P2 [cytoplasm] + dolichyl phosphate_C20H37O4P(C5H8)n [cytoplasm] → GDP_C10H15N5O11P2 [cytoplasm] + dolichyl D-mannosyl phosphate_C26H47O9P(C5H8)n [endoplasmic reticulum]. dolichyl-phosphate D-mannosyltransferase (EC 2.4.1.83), encoded by YALI0D06281g.
- dolichyl D-mannosyl phosphate_C26H47O9P(C5H8)n → H+_p+1 + dolichyl phosphate_C20H37O4P(C5H8)n + mannan in the endoplasmic reticulum. dolichyl-phosphate-mannose--protein mannosyltransferase (EC 2.4.1.109), encoded by YALI0C23364g or YALI0E05929g or YALI0E15081g.